MNXR183921: reaction in the MetaNetX namespace

Reaction: alpha-maltotriose = D-glucose
Not balanced or not checked.
Compounds:
- alpha-maltotriose (MNXM1104527; chebi:27931), C18H32O16, charge 0, SMILES OC[C@H]1O[C@H](O[C@H]2[C@H](O)[C@@H](O)[C@@H](O[C@H]3[C@H](O)[C@@H](O)[C@@H](O)O[C@@H]3CO)O[C@@H]2CO)[C@H](O)[C@@H](O)[C@@H]1O
- D-glucose (MNXM1364061; chebi:4167), C6H12O6, charge 0, SMILES OC[C@H]1OC(O)[C@H](O)[C@@H](O)[C@@H]1O

The same reaction in each source database:
- ModelSEED rxn41218: Amylotriose = D-Glucose
